Ppp1r14a (MGI:MGI:1931139)
GO-CAM causal activity model. Organism: Mus musculus.

Annotated activities:
- Ppp1r14a acts causally upstream of or within cellular response to xenobiotic stimulus [direct assay: PMID 18524939]